PGAM5P1 (Homo sapiens): relations recorded in Comparative Toxicogenomics Database

PGAM5P1 is affected by aristolochic acid A [PMID 33212167].